5a,11a-Dehydrochlortetracycline (cpd19564) in ModelSEED biochemistry

formula C22H21ClN2O8, charge 0, mass 476.0; SMILES C[NH+](C)[C@@H]1C([O-])=C(C(N)=O)C(=O)[C@@]2(O)C(=O)C3=C(C[C@@H]12)[C@](C)(O)c1c(Cl)ccc(O)c1C3=O; InChIKey ZWVGXYMEBVFNGR-GUQUGOGCSA-N

Synonyms: 5a,11a-Dehydro-7-chlorotetracycline; Dehydrochlortetracycline

KEGG C18298

Formed in:
- NADPH + O2 + H+ + Anhydrochlortetracycline => H2O + NADP + 5a,11a-Dehydrochlortetracycline (rxn16055, EC 1.14.13.38)
Consumed in:
- NADPH + 5a,11a-Dehydrochlortetracycline <=> NADP + Chlortetracycline (rxn16056)